glutaryl-CoA degradation

Organism: Mus musculus
Source: MouseCyc (gene list; steps from MetaCyc)

Reaction steps:
1. glutaryl-CoA + an oxidized electron-transfer flavoprotein + H+ <=> (E)-glutaconyl-CoA + a reduced electron-transfer flavoprotein (GLUTARYL-COA-DEHYDROG-RXN)
2. (E)-glutaconyl-CoA + H+ => CO2 + crotonyl-CoA (EC 4.1.1.70; GLUTACONYL-COA-DECARBOXYLASE-RXN)
3. H2O + crotonyl-CoA <=> (S)-3-hydroxybutanoyl-CoA (EC 4.2.1.150; RXN-11667)
4. (S)-3-hydroxybutanoyl-CoA + NAD+ <=> acetoacetyl-CoA + NADH + H+ (EC 1.1.1.35; RXN-11662)
5. acetoacetyl-CoA + coenzyme A <=> 2 acetyl-CoA (EC 2.3.1.16, 2.3.1.9; ACETYL-COA-ACETYLTRANSFER-RXN)

Genes (6): Echs1, Hadha, Ehhadh, Hadh, Acat1, Acat2

Identifier: PWY-5177
Pathway class: Carboxylic Acid Degradation
Part of: toluene degradation VI (anaerobic); crotonate fermentation (to acetate and cyclohexane carboxylate); benzoate fermentation (to acetate and cyclohexane carboxylate)
Expected taxonomic range: Metazoa; Fungi; Bacteria
References: PMID 8436125, 11705404

Summary (from the reference record of this pathway):
Glutaryl-CoA is a common intermediate in the degradation of many different compounds, such as benzoate and benzoyl-CoA, L-lysine, L-tryptophan and many more. In this pathway glutaryl-CoA is degraded by β-oxidation to 2 molecules of acetyl-CoA and one molecule of CO2.

This pathway can operate under both anaerobic [PMID 8436125] and aerobic conditions [PMID 11705404], although the enzymes catalyzing it may be specialized for either aerobic or anaerobic operation.
